OptFlux repository model iLB1027: Fatty acid degradation, mitochondria
Organism: an organism that the file does not name
86 reactions and 12 genes.
The model file names no subsystems; reactions are grouped by the subsystem or pathway that their identifiers have in BiGG, VMH, KEGG or MetaCyc, so a group may be only a fragment of its pathway.

reaction | equation | compartment | EC | gene rule | PMID
CAT280_m: Carnitine acyltransferase II (Octanoyl-CoA forming) | L-octanoylcarnitine + CoA ⇌ L-Carnitine + Octanoyl-CoA (C8:0) | mitochondrion | - | G_304630 | -
CAT21636Z9Z12Z_m: Carnitine acyltransferase II ((6Z,9Z,12Z)-hexadecatrienoyl-CoA forming) | (6Z,9Z,12Z)-hexadecatrienoyl-l-carnitine + CoA ⇌ (6Z,9Z,12Z)-hexadecatrienoyl-CoA + L-Carnitine | mitochondrion | - | G_304630 | -
CAT21646Z9Z12Z15Z_m: Carnitine acyltransferase II ((6Z,9Z,12Z,15Z)-hexadecatetrenoyl-CoA forming) | CoA + (6Z,9Z,12Z,15Z)-hexadecatetrenoyl-l-carnitine ⇌ (6Z,9Z,12Z,15Z)-hexadecatetrenoyl-CoA + L-Carnitine | mitochondrion | - | G_304630 | -
CAT2815_m: Carnitine acyltransferase II (5Z-octenoyl-CoA forming) | (5Z)-octenoyl-l-carnitine + CoA ⇌ (5Z)-octenoyl-CoA + L-Carnitine | mitochondrion | - | G_304630 | -
CAT21612E_m: Carnitine acyltransferase II (C16:1(2E))-CoA forming) | (2E)-hexadecenoyl-l-carnitine + CoA ⇌ L-Carnitine + (2E)-hexadecenoyl-CoA | mitochondrion | - | G_304630 | -
CAT270_m: Carnitine acyltransferase II (C7:0)-CoA forming) | CoA + Heptanoyl-l-carnitine ⇌ L-Carnitine + Heptanoyl-CoA | mitochondrion | - | G_304630 | -
CAT21629Z12Z_m: Carnitine acyltransferase II ((9Z,12Z)-hexadecadienoyl-CoA forming) | (9Z,12Z)-hexadecadienoyl-l-carnitine + CoA ⇌ L-Carnitine + (9Z,12Z)-hexadecadienoyl-CoA | mitochondrion | - | G_304630 | -
CAT2180_m: Carnitine acyltransferase II (octadecanoyl-CoA forming) | Octadecanoyl-L-carnitine + CoA ⇌ L-Carnitine + Octadecanoyl-CoA | mitochondrion | - | G_304630 | -
FAOXC70_m: Beta oxidation (odd chain) C(7:0) | Heptanoyl-CoA + 2 H2O + 2 CoA + 2 NAD+ + 2 FAD, oxidized → 2 NADH + Propanoyl-CoA + 2 Acetyl-CoA + 2 FADH2, reduced + 2 H+ | mitochondrion | - | ((G_311550 and (G_309435 or G_311846)) and (G_300949 or G_307814)) and G_306012 | -
CATC1646Z9Z12Z15Z_c: Carnitine acyltransferase (C16:4(6Z,9Z,12Z,15Z)) | (6Z,9Z,12Z,15Z)-hexadecatetraenoyl-CoA (C16:4) + L-Carnitine ⇌ (6Z,9Z,12Z,15Z)-hexadecatetrenoyl-l-carnitine + CoA | cytoplasm | - | G_310576 | -
CATC1629Z12Z_c: Carnitine acyltransferase (C16:2(9Z,12Z)) | (9Z,12Z)-hexadecadienyl-CoA + L-Carnitine ⇌ CoA + (9Z,12Z)-hexadecadienoyl-l-carnitine | cytoplasm | - | G_310576 | -
CATC180_c: Carnitine acyltransferase (C18:0) | Octadecanoyl-CoA + L-Carnitine ⇌ CoA + Octadecanoyl-L-carnitine | cytoplasm | - | G_310576 | -
CATC1636Z9Z12Z_c: Carnitine acyltransferase (C16:3(6Z,9Z,12Z)) | (6Z,9Z,12Z)-hexadecatrienoyl-CoA (C16:3) + L-Carnitine ⇌ (6Z,9Z,12Z)-hexadecatrienoyl-l-carnitine + CoA | cytoplasm | - | G_310576 | -
KAT183_3OXO6Z9Z12Z_x: Beta-ketoacyl CoA thiolase (18:3 3-oxo-(6Z,9Z,12Z)) | 3-oxo-(6Z,9Z,12Z)-octadecatrienoyl-CoA + CoA → Acetyl-CoA + (4Z,7Z,10Z)-hexadecatrienoyl-CoA | peroxisome | - | G_308061 | -
ACOAOX163_4Z7Z10Z_x: Acyl-CoA oxidase (16:3(4Z,7Z,10Z)) | (4Z,7Z,10Z)-hexadecatrienoyl-CoA + FAD, oxidized → FADH2, reduced + (2E,4Z,7Z,10Z)-hexadecatetraenoyl-CoA | peroxisome | - | G_301799 | -
PEROX_x: Peroxide from FADH2 (sponaneous) | Oxygen + FADH2, reduced → FAD, oxidized + Hydrogen peroxide | peroxisome | - | - | -
ACOAOX226_4Z7Z10Z13Z16Z19Z_x: Acyl-CoA oxidase (22:6(4Z,7Z,10Z,13Z,16Z,19Z)) | (4Z,7Z,10Z,13Z,16Z,19Z)-docosahexaenoyl-CoA + FAD, oxidized → (2E,4Z,7Z,10Z,13Z,16Z,19Z)-docosaheptaenoyl-CoA + FADH2, reduced | peroxisome | - | G_301799 | -
DECOAR227_2E4Z7Z10Z13Z16Z19Z_x: 2,4-dienoyl-CoA reductase (NADPH) (22:7(2E,4Z,7Z,10Z,13Z,16Z,19Z)) | H+ + (2E,4Z,7Z,10Z,13Z,16Z,19Z)-docosaheptaenoyl-CoA + NADPH → (3E,7Z,10Z,13Z,16Z,19Z)-docosahexaenoyl-CoA + NADP+ | peroxisome | - | G_303690 | -
ECOAI226_3E7Z10Z13Z16Z19Z_x: Delta-3(Z)-Delta-2(E)-enoyl-CoA isomerase (22:6(3E,7Z,10Z,13Z,16Z,19Z)) | (3E,7Z,10Z,13Z,16Z,19Z)-docosahexaenoyl-CoA → (2E,7Z,10Z,13Z,16Z,19Z)-docosahexaenoyl-CoA | peroxisome | - | G_301053 | -
ECH226_2E7Z10Z13Z16Z19Z_x: Enoyl-CoA hydratase (22:6(2E,7Z,10Z,13Z,16Z,19Z)) | (2E,7Z,10Z,13Z,16Z,19Z)-docosahexaenoyl-CoA + H2O → 3-hydroxy-(7Z,10Z,13Z,16Z,19Z)-docosapentaenoyl-CoA | peroxisome | - | G_301053 | -
HADH225_3H7Z10Z13Z16Z19Z_x: 3-hydroxacyl-CoA dehydrogenase (22:5 3-hydroxy-(7Z,10Z,13Z,16Z,19Z)) | NAD+ + 3-hydroxy-(7Z,10Z,13Z,16Z,19Z)-docosapentaenoyl-CoA → H+ + 3-oxo-(7Z,10Z,13Z,16Z,19Z)-docosapentaenoyl-CoA + NADH | peroxisome | - | G_301053 | -
KAT225_3OXO7Z10Z13Z16Z19Z_x: Beta-ketoacyl CoA thiolase (22:5 3-oxo-(7Z,10Z,13Z,16Z,19Z)) | 3-oxo-(7Z,10Z,13Z,16Z,19Z)-docosapentaenoyl-CoA + CoA → (5Z,8Z,11Z,14Z,17Z)-eicosapentaenoyl-CoA + Acetyl-CoA | peroxisome | - | G_308061 | -
ACOAOX205_5Z8Z11Z14Z17Z_x: Acyl-CoA oxidase (20:5(5Z,8Z,11Z,14Z,17Z)) | (5Z,8Z,11Z,14Z,17Z)-eicosapentaenoyl-CoA + FAD, oxidized → (2E,5Z,8Z,11Z,14Z,17Z)-eicosahexaenoyl-CoA + FADH2, reduced | peroxisome | - | G_301799 | -
ECH206_2E5Z8Z11Z14Z17Z_x: Enoyl-CoA hydratase (20:6(2E,5Z,8Z,11Z,14Z,17Z)) | (2E,5Z,8Z,11Z,14Z,17Z)-eicosahexaenoyl-CoA + H2O → 3-hydroxy-(5Z,8Z,11Z,14Z,17Z)-eicosapentaenoyl-CoA | peroxisome | - | G_301053 | -
HADH205_3H5Z8Z11Z14Z17Z_x: 3-hydroxacyl-CoA dehydrogenase (20:5 3-hydroxy-(5Z,8Z,11Z,14Z,17Z)) | 3-hydroxy-(5Z,8Z,11Z,14Z,17Z)-eicosapentaenoyl-CoA + NAD+ → 3-oxo-(5Z,8Z,11Z,14Z,17Z)-eicosapentaenoyl-CoA + H+ + NADH | peroxisome | - | G_301053 | -
KAT205_3OXO5Z8Z11Z14Z17Z_x: Beta-ketoacyl CoA thiolase (20:5 3-oxo-(5Z,8Z,11Z,14Z,17Z)) | 3-oxo-(5Z,8Z,11Z,14Z,17Z)-eicosapentaenoyl-CoA + CoA → Acetyl-CoA + (3Z,6Z,9Z,12Z,15Z)-octadecapentaenoyl-CoA | peroxisome | - | G_308061 | -
ECOAI185_3Z6Z9Z12Z15Z_x: Delta-3(Z)-Delta-2(E)-enoyl-CoA isomerase (18:5(3Z,6Z,9Z,12Z,15Z)) | (3Z,6Z,9Z,12Z,15Z)-octadecapentaenoyl-CoA → (2E,6Z,9Z,12Z,15Z)-octadecapentaenoyl-CoA | peroxisome | - | G_301053 | -
ECH185_2E6Z9Z12Z15Z_x: Enoyl-CoA hydratase (18:5(2E,6Z,9Z,12Z,15Z)) | H2O + (2E,6Z,9Z,12Z,15Z)-octadecapentaenoyl-CoA → 3-hydroxy-(6Z,9Z,12Z,15Z)-octadecatetraenoyl-CoA | peroxisome | - | G_301053 | -
HADH184_3H6Z9Z12Z15Z_x: 3-hydroxacyl-CoA dehydrogenase (18:4 3-hydroxy-(6Z,9Z,12Z,15Z)) | 3-hydroxy-(6Z,9Z,12Z,15Z)-octadecatetraenoyl-CoA + NAD+ → H+ + 3-oxo-(6Z,9Z,12Z,15Z)-octadecatetraenoyl-CoA + NADH | peroxisome | - | G_301053 | -
KAT184_3OXO6Z9Z12Z15Z_x: Beta-ketoacyl CoA thiolase (18:4 3-oxo-(6Z,9Z,12Z,15Z)) | CoA + 3-oxo-(6Z,9Z,12Z,15Z)-octadecatetraenoyl-CoA → (4Z,7Z,10Z,13Z)-hexadecatetraenoyl-CoA + Acetyl-CoA | peroxisome | - | G_308061 | -
ACOAOX164_4Z7Z10Z13Z_x: Acyl-CoA oxidase (16:4(4Z,7Z,10Z,13Z)) | (4Z,7Z,10Z,13Z)-hexadecatetraenoyl-CoA + FAD, oxidized → (2E,4Z,7Z,10Z,13Z)-hexadecapentaenoyl-CoA + FADH2, reduced | peroxisome | - | G_301799 | -
DECOAR165_2E4Z7Z10Z13Z_x: 2,4-dienoyl-CoA reductase (NADPH) (16:5(2E,4Z,7Z,10Z,13Z)) | H+ + (2E,4Z,7Z,10Z,13Z)-hexadecapentaenoyl-CoA + NADPH → (3E,7Z,10Z,13Z)-hexadecatetraenoyl-CoA + NADP+ | peroxisome | - | G_303690 | -
ECOAI164_3E7Z10Z13Z_x: Delta-3(Z)-Delta-2(E)-enoyl-CoA isomerase (16:4(3E,7Z,10Z,13Z)) | (3E,7Z,10Z,13Z)-hexadecatetraenoyl-CoA → (2E,7Z,10Z,13Z)-hexadecatetraenoyl-CoA | peroxisome | - | G_301053 | -
ECH164_2E7Z10Z13Z_x: Enoyl-CoA hydratase (16:4(2E,7Z,10Z,13Z)) | (2E,7Z,10Z,13Z)-hexadecatetraenoyl-CoA + H2O → 3-hydroxy-(7Z,10Z,13Z)-hexadecatrienoyl-CoA | peroxisome | - | G_301053 | -
HADH163_3H7Z10Z13Z_x: 3-hydroxacyl-CoA dehydrogenase (16:3 3-hydroxy-(7Z,10Z,13Z)) | NAD+ + 3-hydroxy-(7Z,10Z,13Z)-hexadecatrienoyl-CoA → H+ + 3-oxo-(7Z,10Z,13Z)-hexadecatrienoyl-CoA + NADH | peroxisome | - | G_301053 | -
KAT163_3OXO7Z10Z13Z_x: Beta-ketoacyl CoA thiolase (16:3 3-oxo-(7Z,10Z,13Z)) | 3-oxo-(7Z,10Z,13Z)-hexadecatrienoyl-CoA + CoA → Acetyl-CoA + (5Z,8Z,11Z)-tetradecatrienoyl-CoA | peroxisome | - | G_308061 | -
ACOAOX143_5Z8Z11Z_x: Acyl-CoA oxidase (14:3(5Z,8Z,11Z)) | FAD, oxidized + (5Z,8Z,11Z)-tetradecatrienoyl-CoA → (2E,5Z,8Z,11Z)-tetradecatetraenoyl-CoA + FADH2, reduced | peroxisome | - | G_301799 | -
ECH144_2E5Z8Z11Z_x: Enoyl-CoA hydratase (14:4(2E,5Z,8Z,11Z)) | (2E,5Z,8Z,11Z)-tetradecatetraenoyl-CoA + H2O → 3-hydroxy-(5Z,8Z,11Z)-tetradecatrienoyl-CoA | peroxisome | - | G_301053 | -
HADH143_3H5Z8Z11Z_x: 3-hydroxacyl-CoA dehydrogenase (14:3 3-hydroxy-(5Z,8Z,11Z)) | NAD+ + 3-hydroxy-(5Z,8Z,11Z)-tetradecatrienoyl-CoA → 3-oxo-(5Z,8Z,11Z)-tetradecatrienoyl-CoA + H+ + NADH | peroxisome | - | G_301053 | -
KAT143_3OXO5Z8Z11Z_x: Beta-ketoacyl CoA thiolase (14:3 3-oxo-(5Z,8Z,11Z)) | 3-oxo-(5Z,8Z,11Z)-tetradecatrienoyl-CoA + CoA → Acetyl-CoA + (3Z,6Z,9Z)-dodecatrienoyl-CoA | peroxisome | - | G_308061 | -
ECOAI123_3Z6Z9Z_x: Delta-3(Z)-Delta-2(E)-enoyl-CoA isomerase (12:3(3Z,6Z,9Z)) | (3Z,6Z,9Z)-dodecatrienoyl-CoA → (2E,6Z,9Z)-dodecatrienoyl-CoA | peroxisome | - | G_301053 | -
ECH123_2E6Z9Z_x: Enoyl-CoA hydratase (12:3(2E,6Z,9Z)) | H2O + (2E,6Z,9Z)-dodecatrienoyl-CoA → 3-hydroxy-(6Z,9Z)-dodecadienoyl-CoA | peroxisome | - | G_301053 | -
HADH122_3H6Z9Z_x: 3-hydroxacyl-CoA dehydrogenase (12:2 3-hydroxy-(6Z,9Z)) | 3-hydroxy-(6Z,9Z)-dodecadienoyl-CoA + NAD+ → H+ + NADH + 3-oxo-(6Z,9Z)-dodecadienoyl-CoA | peroxisome | - | G_301053 | -
KAT122_3OXO6Z9Z_x: Beta-ketoacyl CoA thiolase (12:2 3-oxo-(6Z,9Z)) | CoA + 3-oxo-(6Z,9Z)-dodecadienoyl-CoA → (4Z,7Z)-decadienoyl-CoA + Acetyl-CoA | peroxisome | - | G_308061 | -
ACOAOX102_4Z7Z_x: Acyl-CoA oxidase (10:2(4Z,7Z)) | (4Z,7Z)-decadienoyl-CoA + FAD, oxidized → (2E,4Z,7Z)-decatrienoyl-CoA + FADH2, reduced | peroxisome | - | G_301799 | -
DECOAR103_2E4Z7Z_x: 2,4-dienoyl-CoA reductase (NADPH) (10:3(2E,4Z,7Z)) | H+ + (2E,4Z,7Z)-decatrienoyl-CoA + NADPH → (3E,7Z)-decadienoyl-CoA + NADP+ | peroxisome | - | G_303690 | -
ECOAI102_3E7Z_x: Delta-3(Z)-Delta-2(E)-enoyl-CoA isomerase (10:2(3E,7Z)) | (3E,7Z)-decadienoyl-CoA → (2E,7Z)-decadienoyl-CoA | peroxisome | - | G_301053 | -
ECH102_2E7Z_x: Enoyl-CoA hydratase (10:2(2E,7Z)) | H2O + (2E,7Z)-decadienoyl-CoA → 3-hydroxy-(7Z)-decenoyl-CoA | peroxisome | - | G_301053 | -
HADH101_3H7Z_x: 3-hydroxacyl-CoA dehydrogenase (10:1 3-hydroxy-(7Z)) | NAD+ + 3-hydroxy-(7Z)-decenoyl-CoA → H+ + 3-oxo-(7Z)-decenoyl-CoA + NADH | peroxisome | - | G_301053 | -
KAT101_3OXO7Z_x: Beta-ketoacyl CoA thiolase (10:1 3-oxo-(7Z)) | CoA + 3-oxo-(7Z)-decenoyl-CoA → Acetyl-CoA + (5Z)-octenoyl-CoA | peroxisome | - | G_308061 | -
ACOAOX204_5Z8Z11Z14Z_x: Acyl-CoA oxidase (20:4(5Z,8Z,11Z,14Z)) | FAD, oxidized + (5Z,8Z,11Z,14Z)-eicosatetraenoyl-CoA → FADH2, reduced + (2E,5Z,8Z,11Z,14Z)-eicosapentaenoyl-CoA | peroxisome | - | G_301799 | -
ECH205_2E5Z8Z11Z14Z_x: Enoyl-CoA hydratase (20:5(2E,5Z,8Z,11Z,14Z)) | H2O + (2E,5Z,8Z,11Z,14Z)-eicosapentaenoyl-CoA → 3-hydroxy-(5Z,8Z,11Z,14Z)-eicosatetraenoyl-CoA | peroxisome | - | G_301053 | -
HADH204_3H5Z8Z11Z14Z_x: 3-hydroxacyl-CoA dehydrogenase (20:4 3-hydroxy-(5Z,8Z,11Z,14Z)) | 3-hydroxy-(5Z,8Z,11Z,14Z)-eicosatetraenoyl-CoA + NAD+ → H+ + 3-oxo-(5Z,8Z,11Z,14Z)-eicosatetraenoyl-CoA + NADH | peroxisome | - | G_301053 | -
KAT204_3OXO5Z8Z11Z14Z_x: Beta-ketoacyl CoA thiolase (20:4 3-oxo-(5Z,8Z,11Z,14Z)) | CoA + 3-oxo-(5Z,8Z,11Z,14Z)-eicosatetraenoyl-CoA → (3Z,6Z,9Z,12Z)-octadecatetraenoyl-CoA + Acetyl-CoA | peroxisome | - | G_308061 | -
ECOAI184_3Z6Z9Z12Z_x: Delta-3(Z)-Delta-2(E)-enoyl-CoA isomerase (18:4(3Z,6Z,9Z,12Z)) | (3Z,6Z,9Z,12Z)-octadecatetraenoyl-CoA → (2E,6Z,9Z,12Z)-octadecatetraenoyl-CoA | peroxisome | - | G_301053 | -
ECH184_2E6Z9Z12Z_x: Enoyl-CoA hydratase (18:4(2E,6Z,9Z,12Z)) | H2O + (2E,6Z,9Z,12Z)-octadecatetraenoyl-CoA → 3-hydroxy-(6Z,9Z,12Z)-octadecatrienoyl-CoA | peroxisome | - | G_301053 | -
HADH183_3H6Z9Z12Z_x: 3-hydroxacyl-CoA dehydrogenase (18:3 3-hydroxy-(6Z,9Z,12Z)) | NAD+ + 3-hydroxy-(6Z,9Z,12Z)-octadecatrienoyl-CoA → 3-oxo-(6Z,9Z,12Z)-octadecatrienoyl-CoA + H+ + NADH | peroxisome | - | G_301053 | -
ACOAOX101_4Z_x: Acyl-CoA oxidase (10:1(4Z)) | (4Z)-decenoyl-CoA + FAD, oxidized → (2E,4Z)-decadienoyl-CoA + FADH2, reduced | peroxisome | - | G_301799 | -
DECOAR102_2E4Z_x: 2,4-dienoyl-CoA reductase (NADPH) (10:2(2E,4Z)) | (2E,4Z)-decadienoyl-CoA + H+ + NADPH → (3E)-decenoyl-CoA + NADP+ | peroxisome | - | G_303690 | -
ECOAI101_3E_x: Delta-3(Z)-Delta-2(E)-enoyl-CoA isomerase (10:1(3E)) | (3E)-decenoyl-CoA → (2E)-decenoyl-CoA | peroxisome | - | G_301053 | -
ACOAOX180_x: Acyl-CoA oxidase (18:0) | FAD, oxidized + Octadecanoyl-CoA → (2E)-octadecenoyl-CoA + FADH2, reduced | peroxisome | - | G_301799 | -
ACOAOX220_x: Acyl-CoA oxidase (22:0) | FAD, oxidized + Docosanoyl-CoA → FADH2, reduced + (2E)-docosenoyl-CoA | peroxisome | - | G_301799 | -
ECH221_2E_x: Enoyl-CoA hydratase (22:1(2E)) | H2O + (2E)-docosenoyl-CoA → 3-hydroxydocosanoyl-CoA | peroxisome | - | G_301053 | -
HADH220_x: 3-hydroxacyl-CoA dehydrogenase (22:0) | 3-hydroxydocosanoyl-CoA + NAD+ → 3-oxo-docosanoyl-CoA + H+ + NADH | peroxisome | - | G_301053 | -
KAT220_x: Beta-ketoacyl CoA thiolase (22:0) | 3-oxo-docosanoyl-CoA + CoA → Acetyl-CoA + Eicosanoyl-CoA | peroxisome | - | G_308061 | -
ACOAOX200_x: Acyl-CoA oxidase (20:0) | FAD, oxidized + Eicosanoyl-CoA → (2E)-eicosenoyl-CoA + FADH2, reduced | peroxisome | - | G_301799 | -
ECH201_2E_x: Enoyl-CoA hydratase (20:1(2E)) | H2O + (2E)-eicosenoyl-CoA → 3-hydroxyeicosanoyl-CoA | peroxisome | - | G_301053 | -
HADH200_x: 3-hydroxacyl-CoA dehydrogenase (20:0) | NAD+ + 3-hydroxyeicosanoyl-CoA → H+ + 3-oxo-eicosanoyl-CoA + NADH | peroxisome | - | G_301053 | -
KAT200_x: Beta-ketoacyl CoA thiolase (20:0) | CoA + 3-oxo-eicosanoyl-CoA → Acetyl-CoA + Octadecanoyl-CoA | peroxisome | - | G_308061 | -
ACOAOX142_5Z8Z_x: Acyl-CoA oxidase (14:2(5Z,8Z)) | (5Z,8Z)-tetradecadienoyl-CoA + FAD, oxidized → (2E,5Z,8Z)-tetradecatrienoyl-CoA + FADH2, reduced | peroxisome | - | G_301799 | -
ECH143_2E5Z8Z_x: Enoyl-CoA hydratase (14:3(2E,5Z,8Z)) | H2O + (2E,5Z,8Z)-tetradecatrienoyl-CoA → 3-hydroxy-(5Z,8Z)-tetradecadienoyl-CoA | peroxisome | - | G_301053 | -
HADH142_3H5Z8Z_x: 3-hydroxacyl-CoA dehydrogenase (14:2 3-hydroxy-(5Z,8Z)) | 3-hydroxy-(5Z,8Z)-tetradecadienoyl-CoA + NAD+ → H+ + NADH + 3-oxo-(5Z,8Z)-tetradecadienoyl-CoA | peroxisome | - | G_301053 | -
KAT142_3OXO5Z8Z_x: Beta-ketoacyl CoA thiolase (14:2 3-oxo-(5Z,8Z)) | CoA + 3-oxo-(5Z,8Z)-tetradecadienoyl-CoA → (3Z,6Z)-dodecadienoyl-CoA + Acetyl-CoA | peroxisome | - | G_308061 | -
ECOAI122_3Z6Z_x: Delta-3(Z)-Delta-2(E)-enoyl-CoA isomerase (12:2(3Z,6Z)) | (3Z,6Z)-dodecadienoyl-CoA → (2E,6Z)-dodecadienoyl-CoA | peroxisome | - | G_301053 | -
ECH122_2E6Z_x: Enoyl-CoA hydratase (12:2(2E,6Z)) | (2E,6Z)-dodecadienoyl-CoA + H2O → 3-hydroxy-(6Z)-dodecenoyl-CoA | peroxisome | - | G_301053 | -
HADH121_3H6Z_x: 3-hydroxacyl-CoA dehydrogenase (12:1 3-hydroxy-(6Z)) | 3-hydroxy-(6Z)-dodecenoyl-CoA + NAD+ → H+ + 3-oxo-(6Z)-dodecenoyl-CoA + NADH | peroxisome | - | G_301053 | -
KAT121_3OXO6Z_x: Beta-ketoacyl CoA thiolase (12:1 3-oxo-(6Z)) | CoA + 3-oxo-(6Z)-dodecenoyl-CoA → (4Z)-decenoyl-CoA + Acetyl-CoA | peroxisome | - | G_308061 | -
ACOAOX240_x: Acyl-CoA oxidase (24:0) | Tetracosanoyl-CoA + FAD, oxidized → FADH2, reduced + (2E)-tetracosenoyl-CoA | peroxisome | - | G_301799 | -
ECH241_2E_x: Enoyl-CoA hydratase (24:1(2E)) | H2O + (2E)-tetracosenoyl-CoA → 3-hydroxytetracosanoyl-CoA | peroxisome | - | G_301053 | -
HADH240_x: 3-hydroxacyl-CoA dehydrogenase (24:0) | NAD+ + 3-hydroxytetracosanoyl-CoA → H+ + 3-oxo-tetracosanoyl-CoA + NADH | peroxisome | - | G_301053 | -
KAT240_x: Beta-ketoacyl CoA thiolase (24:0) | CoA + 3-oxo-tetracosanoyl-CoA → Acetyl-CoA + Docosanoyl-CoA | peroxisome | - | G_308061 | -
DECOAR164_2E4Z7Z10Z_x: 2,4-dienoyl-CoA reductase (NADPH) (16:4(2E,4Z,7Z,10Z)) | H+ + (2E,4Z,7Z,10Z)-hexadecatetraenoyl-CoA + NADPH → NADP+ + (3E,7Z,10Z)-hexadecatrienoyl-CoA | peroxisome | - | G_303690 | -
ECOAI163_3E7Z10Z_x: Delta-3(Z)-Delta-2(E)-enoyl-CoA isomerase (16:3(3E,7Z,10Z)) | (3E,7Z,10Z)-hexadecatrienoyl-CoA → (2E,7Z,10Z)-hexadecatrienoyl-CoA | peroxisome | - | G_301053 | -
ECH163_2E7Z10Z_x: Enoyl-CoA hydratase (16:3(2E,7Z,10Z)) | H2O + (2E,7Z,10Z)-hexadecatrienoyl-CoA → 3-hydroxy-(7Z,10Z)-hexadecadienoyl-CoA | peroxisome | - | G_301053 | -
HADH162_3H7Z10Z_x: 3-hydroxacyl-CoA dehydrogenase (16:2 3-hydroxy-(7Z,10Z)) | NAD+ + 3-hydroxy-(7Z,10Z)-hexadecadienoyl-CoA → H+ + 3-oxo-(7Z,10Z)-hexadecadienoyl-CoA + NADH | peroxisome | - | G_301053 | -
KAT162_3OXO7Z10Z_x: Beta-ketoacyl CoA thiolase (16:2 3-oxo-(7Z,10Z)) | 3-oxo-(7Z,10Z)-hexadecadienoyl-CoA + CoA → (5Z,8Z)-tetradecadienoyl-CoA + Acetyl-CoA | peroxisome | - | G_308061 | -